Immunopathology and Immunotherapy of Inflammatory Skin Diseases
Immunopathology and Immunotherapy of Inflammatory Skin Diseases. Ahreum Song, et al. Immune Netw. 2022 Feb;22(1):e7. PMC8901701, F1

Pathophysiology of and immunotherapeutic agents for psoriasis. External environmental stress and trauma is a possible trigger of psoriasis, especially in individuals with genetic susceptibilities (e.g., PSORS1). This leads to the release of CCL20, CXCL8, and CXCL1, stimulating CCR6+IL-17+ lymphocytes, neutrophils, and IL-23+CD14+ DCs, respectively. Release of IL-17A and IL-17F via IL-17-producing cells (Th17, Tc17, and ILC3) results in the activation of the IL-17RA/IL-17RC complex in keratinocytes, further feeding the inflammatory response. Production of IL-22 by ILC3 accelerates hyperproliferation of keratinocytes. DCs induce cytokines like IL-1β, TNF-α, and IL-23. IL-17-producing cells are stimulated by IL-23 through the JAK2/TYK2-STAT3 pathway. Ustekinumab targets the p40 subunit shared by IL-12 and IL-23, and guselkumab and risankizumab inhibit the p19 subunit of IL-23. Secukinumab and ixekizumab are inhibitors of IL-17A. Bimekizumab is a monoclonal antibody targeting IL-17A and IL-17F. Brodalumab is an inhibitor of IL-17RA. With respect to JAK signaling, deucravacitinib acts to inhibit TYK2, and brepocitinib inhibits TYK2 and JAK1 simultaneously.

Possible Homo sapiens genes, matched automatically to the figure's text: TYK2, IL23R, JAK2, STAT3, CCR6, CCL20, CXCL8, CXCL1
